Viomycin (cpd01085) in ModelSEED biochemistry

formula C25H46N13O10, charge 3, mass 688.0; SMILES NC(=O)N/C=C1\NC(=O)[C@H](CO)NC(=O)[C@H](CO)NC(=O)[C@@H](NC(=O)C[C@@H]([NH3+])CCC[NH3+])CNC(=O)[C@H](C2C[C@H](O)[NH+]=C(N)N2)NC1=O; InChIKey GXFAIFRPOKBQRV-IKZNKTFNSA-Q

Synonyms: celiomycin; florimycin; tuberactinomycin B; viocin; vionactane

KEGG C01540; MetaCyc VIOMYCIN

Formed in:
- H2O [inside] + ATP [inside] + Viomycin [outside] => ADP [inside] + Phosphate [inside] + H+ [inside] + Viomycin [inside] (rxn18662, EC 3.6.3.23)
- H2O [inside] + ATP [inside] + Viomycin [inside] => ADP [inside] + Phosphate [inside] + H+ [inside] + Viomycin [outside] (rxn18897, EC 3.6.3.44)
Consumed in:
- ATP + Viomycin <=> ADP + H+ + O-Phosphoviomycin (rxn02576, EC 2.7.1.103)